Lipoprotein biosynthesis (signal peptide cleavage) in Geobacter sulfurreducens (strain ATCC 51573 / DSM 12127 / PCA)

Class: Protein modification

Member: Lipoprotein signal peptidase, gene lspA (GSU3135), UniProt Q747Y0, EC 3.4.23.36
  Release of signal peptides from bacterial membrane prolipoproteins. Hydrolyzes -Xaa-Yaa-Zaa-|-(S,diacylglyceryl)Cys-, in which Xaa is hydrophobic (preferably Leu), and Yaa (Ala or Ser) and Zaa (Gly or Ala) have small, neutral side chains.
  Location: Cell inner membrane; Multi-pass membrane protein
  Function: This protein specifically catalyzes the removal of signal peptides from prolipoproteins.
  Evidence for the pathway: by sequence model
